Pathway figure: TRPs modulate inflammation in immune cells
Paper: TRP Ion Channels in Immune Cells and Their Implications for Inflammation. Qiyue Yan, et al. Int J Mol Sci. 2024 Mar;25(5). PMC10932085, F1
Candidate Homo sapiens genes, from OCR of the figure and alias matching: TRPC6, TRPC1, TRPV1, TRPV4, TRPM2, TRPC3, TRPM4, TRPM5, TRPM7, STAT1, STAT6, STAT3, NLRP3, MTOR, TRAF6, FOXP3

Caption: TRPs modulate inflammation in immune cells. The activation of TRPC6, TRPC3, TRPV4, and TRPM2 leads to Ca2+ influx, which then triggers the AKT/MAPK signaling pathway to enhance the expression of pro-inflammatory genes. When TRPC1 or TRPC3 is activated, it allows for increased calcium influx and subsequently activates the phosphorylation of JNK/STAT1 or STAT6, or JAK/STAT3, respectively, to promote the release of pro-inflammatory factors. Stimulation of TRPC3 induces pro-inflammatory gene expression via PKC signaling. Activation of the TRPV1 channel results in calcium entry and subsequent activation of PP2A to activate the NLRP3 inflammasome, thereby promoting an inflammatory response. When Ca2+ ions flow out of the lysosome via the TRPM2 ion channel, it leads to an increase in intracellular calcium concentration, which further activates the MAPK pathway. Inhibition of NADPH oxidase activity can enhance the production of reactive oxygen species (ROS) and activate the MAPK pathway, resulting in the phosphorylation of NF-κB and its translocation into the nucleus, thereby leading to the production of pro-inflammatory factors. Activation of TRPM4 and TRPM5 channels can induce sodium influx and trigger NLRP3 inflammasome activation, thus contributing to inflammation. Activation of TRPM7 triggers signaling pathways such as AKT/mTOR, STAT5-Foxp3, or Ca2+/CaMKII/TRAF6, leading to pro-inflammatory gene transcription
